An enzyme class
Reactions measured:
- ATP + p65 <-> ADP + p65 phosphorylated
- ATP + Sox-AKT-tide peptide <-> ADP + phosphorylated Sox-AKT-tide peptide
- ATP + Kemptide <-> ADP + Phosphokemptide

EC 2.7.11.11, cAMP-dependent protein kinase (SABIO-RK enzyme)
Other names: ATP:protein phosphotransferase (cAMP-dependent); PKA; PKA C; protein kinase A; STK22
Class: Transferases > Transferring phosphorous-containing groups > Protein-serine/threonine kinases